Organism: Cupriavidus pinatubonensis (strain JMP 134 / LMG 1197) (Cupriavidus necator (strain JMP 134))

Member: Cobyric acid synthase, gene cobQ (Reut_A0665), UniProt Q474Y6
  Function: Catalyzes amidations at positions B, D, E, and G on adenosylcobyrinic A,C-diamide. NH(2) groups are provided by glutamine, and one molecule of ATP is hydrogenolyzed for each amidation.
  Evidence for the pathway: by sequence model

Pathway: adenosylcobalamin biosynthesis (cofactor biosynthesis) in Cupriavidus pinatubonensis (strain JMP 134 / LMG 1197) (Cupriavidus necator (strain JMP 134)).
